A biochemical reaction

## Equation
(R)-10-Hydroxystearate <=> (9Z)-Octadecenoic acid + H2O

## Compounds
* H2O (C00001, H2O)
* (9Z)-Octadecenoic acid (C00712, C18H34O2)
* (R)-10-Hydroxystearate (C03195, C18H36O3)

## Substrate-product pairs
* (9Z)-Octadecenoic acid / (R)-10-Hydroxystearate (RC00785)

Name of this reaction: (R)-10-hydroxystearate 10-hydro-lyase
KEGG reaction R02813

## Enzymes
* oleate hydratase (EC 4.2.1.53)

## Cross-references
* RHEA: 21855
